Coenzyme A biosynthesis in Acetivibrio thermocellus (strain ATCC 27405 / DSM 1237 / JCM 9322 / NBRC 103400 / NCIMB 10682 / NRRL B-4536 / VPI 7372) (Clostridium thermocellum)

Class: Cofactor biosynthesis

Sub-pathway: CoA from (R)-pantothenate
Step 1 of 5: Type III pantothenate kinase, gene coaX (Cthe_2588), UniProt A3DIK9, EC 2.7.1.33
  (R)-pantothenate + ATP = (R)-4'-phosphopantothenate + ADP + H(+) [RHEA:16373]
  Cofactors: NH4(+), K(+)
  Location: Cytoplasm
  Evidence for the pathway: by sequence model
Step 4 of 5: Phosphopantetheine adenylyltransferase, gene coaD (Cthe_1276), UniProt A3DEX9, EC 2.7.7.3
  (R)-4'-phosphopantetheine + ATP + H(+) = 3'-dephospho-CoA + diphosphate [RHEA:19801]
  Cofactors: Mg(2+)
  Location: Cytoplasm
  Function: Reversibly transfers an adenylyl group from ATP to 4'-phosphopantetheine, yielding dephospho-CoA (dPCoA) and pyrophosphate.
  Evidence for the pathway: by sequence model
